Pathway figure: Network map of Elabela signaling pathway in physiological and pathological conditions
Paper: The network map of Elabela signaling pathway in physiological and pathological conditions. Shobha Dagamajalu, et al. J Cell Commun Signal. 2022 Mar;16(1):145-154. PMC8688647, F2
Candidate Homo sapiens genes, from OCR of the figure and alias matching: NPPB, NPPA, MYH7, ACE, TGFB2, LTBP2, POSTN, FOXM1, MAPK1, MAPK3, CASP3, BAX, BCL2, APLNR, PIK3CA, AKT1, MTOR, NPHS2, SYNPO, SIRT3, CCL2, ICAM1, COL1A1, CCN2, TNF, CREB1, REN, LCN2, HAVCR1, ACE2, TGFB1, FN1, SERPINE1, TIMP1, IL18, IL2, IL6, IL17A, IFNG, ATF1

Caption: Schematic representation of Elabela-32 mediated receptor dependent signaling mechanism involved in lowering the blood pressure and renal injury, protection against diabetic cardiomyopathy and cardioprotective effects in failing hearts
